# SO4326 regulon

Organism: Shewanella amazonensis SB2B
Source: RegPrecise 3
Regulator type: Transcription factor
Regulation mode: repressor
Size: 3 genes in 1 operons
Method: comparative genomics reconstruction; positions are relative to the first gene's start codon

Regulated operons:
- vexR-vexB-vexA. Site: ATGAATGAACGTTCATTCAC at -34 (score 7.4). Genes: vexR (Sama_3267): putative bile resistance transcriptional regulator VexR, TetR family; vexB (Sama_3268): Probable Co/Zn/Cd efflux system membrane fusion protein; vexA (Sama_3269): Cation/multidrug efflux pump.

Biological process: Multidrug resistance
Regulator family: TetR
Regulator locus tag: Sama_3267
Regulog: SO4326 - Shewanellaceae
